Caption: Schematics describing the general biochemical network designs reviewed in the Network Extension section. (A) A two-promoter construct containing an interchangeable sensitivity tuner, which comprises the gene for a transcriptional activator protein and its cognate promoter. Our schematic has been drawn based on the description provided in ref (). (B) From ref (). Transcriptional cascade comprising one, two, and three repression stages. Hooshangi et al., Proc. Natl. Acad. Sci., 102, 3581–3586. Copyright 2005 National Academy of Sciences, U.S.A. (C) From ref (). An internal feedback loop is engineered into the yeast mating MAPK pathway via the downstream expression of a pathway modulator protein that binds to the Ste5 scaffold protein through a leucine zipper interaction. Feedback polarity is determined by the choice of either a positive or negative modulator, which up- or down-regulates the MAPK cascade, respectively; feedback gain is tuned by varying promoter strength or varying the leucine zipper domains to affect binding affinity. From Bashor, et al., Science, 2008, 319, 1539. Adapted with permission from AAAS. (D) From ref (). Two coupled positive feedback loops are engineered into a two-component signaling system via downstream expression of both the transmembrane receptor and intracellular TF proteins. Adapted by permission from Macmillan Publishers Ltd.: Molecular Systems Biology, Palani et al., 7, 7, copyright 2011. (E) From ref (). Two parallel pathways constitutively repress the expression of an output protein. One pathway uses a TF repressor to repress transcription, while the other pathway represses translation using an shRNA to induce RNAi-mediated mRNA degradation. In the bottom schematic, a single input signal down-regulates TF and shRNA production thereby up-regulating expression of the output protein. Adapted from Cell 130, Deans et al. A tunable genetic switch based on RNAi and repressor proteins for regulating gene expression in mammalian cells, 363–372. Copyright 2007, with permission from Elsevier.
Paper: Tuning Response Curves for Synthetic Biology. Jordan Ang, et al. ACS Synth Biol. 2013 Oct 18;2(10):547-567. PMC3805330, F7
Pathway figure: Schematics describing the general biochemical network designs reviewed in the Network Extension section
